Ortholog: potassium voltage-gated channel Isk-related subfamily E member 3
KEGG ortholog K04897
Symbol: KCNE3

## Pathways
- Protein digestion and absorption (map04974)

## Diseases
- Brugada syndrome (H00728)

## Functional classification
- KEGG Orthology (KO) > Brite Hierarchies > Protein families: signaling and cellular processes > Ion channels
- Ion channels > Voltage-gated cation channels > Potassium channel, voltage-gated (Kv)

## Genes in model organisms
- Homo sapiens (human): KCNE3
- Mus musculus (house mouse): Kcne3
- Rattus norvegicus (rat): Kcne3

## Cross-references
- GO: 0005249
- TC: 8.A.10.3

## References
- Schroeder BC et al. A constitutively open potassium channel formed by KCNQ1 and KCNE3. Nature 403:196-9 (2000) doi:10.1038/35003200
